Type: synthetic organic

Targets:
fms related receptor tyrosine kinase 3 [FLT3] (inhibitor, inhibition; pIC50 7.4; human; PMID 22924342)
histone H3 associated protein kinase [HASPIN] (inhibitor, inhibition; pIC50 7.5; human; PMID 22924342)
Pim-1 proto-oncogene, serine/threonine kinase [PIM1] (inhibitor, inhibition; pIC50 8.1; human; PMID 22924342)
Pim-2 proto-oncogene, serine/threonine kinase [PIM2] (inhibitor, inhibition; pIC50 6.4; human; PMID 22924342)
Pim-3 proto-oncogene, serine/threonine kinase [PIM3] (inhibitor, inhibition; pIC50 7.2; human; PMID 22924342)

Ligand: SGI-1776